Organism: Bos taurus
Type: enzyme
General function: Secondary metabolites biosynthesis, transport and catabolism

## Associated metabolites
Iron; Heme

Protein: Cytochrome P450, family 4, subfamily B, polypeptide 1 (gene CYP4B1, UniProt Q148E6, BMDBP01448)